Podocyte foot process effacement by receptor-operated calcium channel signaling
Calcium Mediates Glomerular Filtration through Calcineurin and mTORC2/Akt Signaling. John Vassiliadis, et al. J Am Soc Nephrol. 2011 Aug;22(8):1453-1461. PMC3148700, F9

Proposed mechanism of podocyte foot process effacement by receptor-operated calcium channel signaling. PS initiates the activation of receptor-operated calcium channels. Calcium signaling can in turn activate both the calcineurin and mTORC2 pathways. Calcineurin dephosphorylates Synpo, thereby making it available for degradation by CatL and changing podocyte morphology. Calcium also activates mTORC2, in turn inducing Akt activity and affecting the cytoskeleton. Inhibition of either pathway is sufficient to block PS-induced damage to isolated glomeruli.
